MNXR155639: Diacylglycerol kinase(18:1(9Z)/14:0)

Reaction: 1,2-Diacyl-sn-glycerol(18:1(9Z)/14:0) (MNXM1091541) + ATP (MNXM3) = 1-9-octadecenoyl-2-tetradecanoyl-sn-glycerol-3-phosphate (MNXM1093553) + ADP (MNXM40333)
Not balanced or not checked.
Compounds:
- 1,2-Diacyl-sn-glycerol(18:1(9Z)/14:0) (MNXM1091541; biggM:12dgr1819Z140)
- ATP (MNXM3; chebi:30616), C10H12N5O13P3, charge -4, SMILES NC1=NC=NC2=C1N=CN2[C@@H]1O[C@H](COP(=O)([O-])OP(=O)([O-])OP(=O)([O-])[O-])[C@@H](O)[C@H]1O
- 1-9-octadecenoyl-2-tetradecanoyl-sn-glycerol-3-phosphate (MNXM1093553; biggM:pa1819Z140)
- ADP (MNXM40333; chebi:456216), C10H12N5O10P2, charge -3, SMILES NC1=NC=NC2=C1N=CN2[C@@H]1O[C@H](COP(=O)([O-])OP(=O)([O-])[O-])[C@@H](O)[C@H]1O

The same reaction in each source database:
- BiGG DAGK_OLE_MYRS_c (Diacylglycerol kinase(18:1(9Z)/14:0)): ADP C10H12N5O10P2 + H+ + 1-9-octadecenoyl-2-tetradecanoyl-sn-glycerol-3-phosphate = ATP C10H12N5O13P3 + 1,2-Diacyl-sn-glycerol(18:1(9Z)/14:0)
